Deleted entry
EC 2.6.1.10
Class: Transferases > Transferring nitrogenous groups > Transaminases

## Comment
Deleted entry: D-aspartate transaminase. Now included with EC 2.6.1.21, D-amino-acid transaminase

## History
EC 2.6.1.10 created 1961, deleted 1972
